Pathway figure: Empagliflozin and Doxorubicin Synergistically Inhibit the Survival of Triple-Negative Breast Cancer Cells via Interfering with the mTOR Pathway and Inhibition of Calmodulin: In Vitro and Molecular Docking Studies
Paper: Empagliflozin and Doxorubicin Synergistically Inhibit the Survival of Triple-Negative Breast Cancer Cells via Interfering with the mTOR Pathway and Inhibition of Calmodulin: In Vitro and Molecular Docking Studies. Shenouda G. Eliaa, et al. ACS Pharmacol Transl Sci. 2020 Dec 11;3(6):1330-1338. PMC7737321, F1

Caption: Graphical representation showing that adding EMP enhances the anticancer effects of DOX at a reduced concentration, suggesting that EMP could minimize adverse effects of DOX while preserving its therapeutic value.
